Pathway figure: Predicted pathways of propionate metabolism in M
Paper: Functional Characterization of a Vitamin B12-Dependent Methylmalonyl Pathway in Mycobacterium tuberculosis: Implications for Propionate Metabolism during Growth on Fatty Acids  . Suzana Savvi, et al. J Bacteriol. 2008 Jun;190(11):3886-3895. PMC2395058, F1

Caption: Predicted pathways of propionate metabolism in M. tuberculosis. Catabolism of alternative carbon sources including odd- and branched-chain fatty acids (FA), branched-chain amino acids (BCAA), and cholesterol generates propionyl-CoA as a three-carbon (C3) terminal product. Previous studies have established the importance of the glyoxylate and methylcitrate cycles for anaplerosis and propionyl-CoA metabolism, respectively, during fatty acid catabolism by M. tuberculosis (, ). Glyoxylate cycle enzymes are the isocitrate lyases (ICL1/ICL2) and malate synthase (MLS); ICL1 and ICL2 also provide MCL activity in M. tuberculosis (, ). Other enzymes of the methylcitrate cycle include MCS and MCD. Methylmalonyl pathway enzymes are PCC, MMCE, and MCM. Pyruvate is produced from malate by malic enzyme (MEZ) or from oxaloacetate by the sequential action of pyruvate carboxykinase (PCK) and pyruvate kinase (PYK); the coupled decarboxylation of pyruvate by the pyruvate dehydrogenase complex (PDHC) yields acetyl-CoA. Anaplerosis during carbohydrate catabolism is by carboxylation of pyruvate to oxaloacetate by pyruvate carboxylase (PCA). ACN, aconitase; CIT, citrate synthase; FUM, fumarase; ICD, isocitrate dehydrogenase; MDH, malate dehydrogenase; MQO, malate:quinine oxidoreductase; PEP, phosphoenolpyruvate; SCS, succinate synthase; SDH, succinate dehydrogenase.
